Text mining of the figure suggests these Homo sapiens genes: FOS, JAK2, EGR1, EGFR, TNF, NR4A1, SPHK1, EGR2, NAGS, P4HA2, JUNB, DUSP6

Caption: The search for pathways that reflect gene expression effects of Semax and ACTH(6–9)PGP at 24 h after tMCAO in FC. (a) Venn diagram presents overlapped and unique DEG-related annotations in the IS24-f vs. IR24-f and IA24-f vs. IR24-f pairwise comparisons. Only pathways that have annotations with DEGs in IA24-f vs. IS24-f pairwise comparison are included. The number on the chart segments indicates the numbers of annotations. All pathways were grouped on three pathway clusters (PC1, PC2 and PC3) (b) The gene network of effects of ACTH(6–9)PGP and Semax peptides on transcriptome of FC at 24 h after tMCAO. In the scheme, 13 genes that are DEGs in the IA24-f vs. IS24-f are presented. These genes are grouped by three half rings of rectangles colored according to their differential expression in comparison groups. Each half ring includes the same 32 genes, but the color in the inner half ring indicates DEGs in the IA24-f vs. IS24-f, the color in the central half ring indicates DEGs in the IS24-f vs. IR24-f, and the colour in the outer half ring indicates the DEGs in IA24-f vs. IR24-f. Three pathway clusters (PC1, PC2 and PC3) are grouped in ovals. PC1 represents common pathways that lie within the intersection between the IA24-f vs. IR24-f and IS24-f vs. IR24-f pathway sets in the Venn diagram (Figure 4a) and reflects effects of both peptides. PC2 represents unique pathways that lie within the pathway sets among the IS24-f vs. IR24-f but not among the IA24-f vs. IR24-f pairwise comparisons in the Venn diagram (Figure 4a). PC3 represents unique pathways that lie within the pathway sets among the IA24-f vs. IR24-f but not among the IS24-f vs. IR24-f pairwise comparisons in the Venn diagram (Figure 4a). The lines connecting the genes and pathways indicate association between them. The KEGG databases from DAVID v. 2021 were used to annotate all clustered pathways. Only DEGs and pathways with Padj < 0.05 were selected as significant. The network was constructed using Cytoscape 3.9.2
Paper: ACTH-like Peptides Compensate Rat Brain Gene Expression Profile Disrupted by Ischemia a Day After Experimental Stroke. Ivan B. Filippenkov, et al. Biomedicines. 2024 Dec;12(12). PMC11673339, F5
Pathway figure: Search for pathways that reflect gene expression effects of Semax and ACTH(6–9)PGP at 24 h after tMCAO in FC
